Organism: Erwinia carotovora subsp. atroseptica SCRI1043
Source: RegPrecise 3
Regulator type: RNA regulatory element
Size: 8 genes in 1 operons
Method: comparative genomics reconstruction; positions are relative to the first gene's start codon

Regulated operons:
Operon hisG-hisD-hisC-hisB-hisH-hisA-hisF-hisI
  Element: CATCATCACCATCAT... at -170 (score 103.3)
  hisG (ECA2582): ATP phosphoribosyltransferase (EC 2.4.2.17)
  hisD (ECA2583): Histidinol dehydrogenase (EC 1.1.1.23)
  hisC (ECA2584): Histidinol-phosphate aminotransferase (EC 2.6.1.9)
  hisB (ECA2585): Histidinol-phosphatase (EC 3.1.3.15) / Imidazoleglycerol-phosphate dehydratase (EC 4.2.1.19)
  hisH (ECA2586): Imidazole glycerol phosphate synthase amidotransferase subunit (EC 2.4.2.-)
  hisA (ECA2587): Phosphoribosylformimino-5-aminoimidazole carboxamide ribotide isomerase (EC 5.3.1.16)
  hisF (ECA2588): Imidazole glycerol phosphate synthase cyclase subunit (EC 4.1.3.-)
  hisI (ECA2589): Phosphoribosyl-AMP cyclohydrolase (EC 3.5.4.19) / Phosphoribosyl-ATP pyrophosphatase (EC 3.6.1.31)

Regulon: His_leader regulon
Biological process: Histidine biosynthesis
Regulator family: RF00514
Regulog: His_leader - Enterobacteriales
